Signaling network connecting Rheb and AMPK
Consequences of interrupted Rheb-to-AMPK feedback signaling in tuberous sclerosis complex and cancer. Markus D Lacher, et al. Small GTPases. 2011 Jul-Aug;2(4):211-216. PMC3225910, F1

Signaling network connecting Rheb and AMPK. The Ras/Raf/MEK/ERK pathway is mainly involved in cell proliferation and the Ras/PI3K/Akt/TSC pathway in survival and cell growth. However, by activating ERK/RSK1 or Akt, both pathways converge to inhibit the TSC1/2 complex. Similarly, high ATP:AMP ratios inhibit AMPK, which may also lead to the inactivation of TSC1/2 and thus activation of Rheb/mTORC1 and consequently the translation of mRNAs important for cell growth. Despite its tumor-suppressive roles, AMPK increases the cytoplasmic levels of p27, thereby potentially promoting cell migration and/or autophagy. Our findings indicate that in normal cells Rheb can negatively regulate its activity by activating AMPK (red arrow) independently of mTORC1.

Text mining of the figure suggests these Homo sapiens genes: RHEB, TSC1, PTEN
